dimethomorph
Homo sapiens, Comparative Toxicogenomics Database, MeSH C076154

Dimethomorph results in decreased expression of mRNA:
- ARG1, CYP7A1, G6PC1 (PMID 32194361)

Dimethomorph results in decreased activity of protein:
- ABCB1 (PMID 37985955)
- PDE4A (PMID 21251949)

Dimethomorph results in increased expression of mRNA:
- ANXA10, S100P (PMID 32194361)

Dimethomorph results in decreased expression of protein:
- CYP2C19, CYP7A1 (PMID 32194361)

Dimethomorph results in increased expression of protein:
- S100P (PMID 32194361)

Interactions in context:
- dimethomorph inhibits the reaction [[6-fluorotestosterone co-treated with Norgestrel] binds to and results in increased activity of AR protein] (PMID 33049310)
- dimethomorph inhibits the reaction [Dihydrotestosterone results in increased expression of AR mRNA] (PMID 21310686)
- [Sulfur co-treated with quinoxyfen co-treated with dimethomorph] results in decreased expression of BCL2 mRNA (PMID 35564597)
- dimethomorph binds to and results in increased activity of ESR1 protein (PMID 33049310)
- [Sulfur co-treated with quinoxyfen co-treated with dimethomorph] results in decreased expression of NFE2L2 mRNA (PMID 35564597)
- dimethomorph binds to and results in increased activity of NR1I2 protein (PMID 33049310)
- dimethomorph binds to and results in increased activity of PPARG protein (PMID 33049310)

Effects on cell and tissue processes:
- [Sulfur co-treated with quinoxyfen co-treated with dimethomorph] results in increased apoptotic process, in Hep G2 Cells (PMID 35564597)
- [Sulfur co-treated with quinoxyfen co-treated with dimethomorph] results in increased apoptotic process, in A549 Cells (PMID 35564597)
- [Sulfur co-treated with quinoxyfen co-treated with dimethomorph] results in decreased cellular metabolic process, in Hep G2 Cells (PMID 35564597)
- [Sulfur co-treated with quinoxyfen co-treated with dimethomorph] results in decreased cellular metabolic process, in A549 Cells (PMID 35564597)
- [Sulfur co-treated with quinoxyfen co-treated with dimethomorph] results in increased necrotic cell death, in Hep G2 Cells (PMID 35564597)
- [Sulfur co-treated with quinoxyfen co-treated with dimethomorph] affects reactive oxygen species metabolic process, in Hep G2 Cells, Intracellular Space (PMID 35564597)
- [Sulfur co-treated with quinoxyfen co-treated with dimethomorph] affects reactive oxygen species metabolic process, in A549 Cells, Intracellular Space (PMID 35564597)
- [[Sulfur co-treated with quinoxyfen co-treated with dimethomorph] affects reactive oxygen species metabolic process] which results in decreased abundance of Reactive Oxygen Species, in Hep G2 Cells, Intracellular Space (PMID 35564597)
- [[Sulfur co-treated with quinoxyfen co-treated with dimethomorph] affects reactive oxygen species metabolic process] which results in decreased abundance of Reactive Oxygen Species, in A549 Cells, Intracellular Space (PMID 35564597)
- [Sulfur co-treated with quinoxyfen co-treated with dimethomorph] affects regulation of mitochondrial membrane potential, in Hep G2 Cells, Mitochondria (PMID 35564597)
- dimethomorph affects triglyceride metabolic process, in Liver, Cell Line, Tumor (PMID 32810590)
- [dimethomorph affects triglyceride metabolic process] which results in increased abundance of Triglycerides, in Liver, Cell Line, Tumor (PMID 32810590)
